CD8A: pathway-derived functional interactions
Reactome functional interaction network. Organism: Homo sapiens.

- CD8A acts on [activation, same reaction] GRAP2, LAT, LCP2, VAV1.
- CD8A acts on [activation] CSK, IL2, IL2RA, IL2RB, IL2RG, JUN, PAG1, PRKCQ, PTPN6, SHC1.
- CD8A acts on and is acted on by [activation, same reaction] CD28, CD80, CD86.
- CD8A acts on and is inhibited (-) by [activation, inhibition] IL12A, IL12B, IL12RB1, IL12RB2, JAK2, TYK2.
- CD8A is acted on by [expression control] ATF1, CREB1, ETS1.
- CD8A is functionally linked, without direction, to [same complex, shared input] B2M, CBL, CD247, CD3D, CD3E, CD3G, FYN, HLA-A, HLA-B, HLA-C, HLA-E, HLA-F, HLA-G, HLA-H, LCK, TRAV3, TRB, ZAP70.
- CD8A is functionally linked, without direction, to [same complex] CD8B, TRAC, TRAV19, TRAV29DV5, TRAV8-4, TRBC1, TRBV12-3, TRBV7-9.
- CD8A is functionally linked, without direction, to [same reaction] MAPK8.